MIBiG BGC0000593: microviridin J

Organism: Microcystis aeruginosa MRC (NCBI taxon 507735)
Biosynthetic class: ribosomal, RiPP (RiPP type Microviridin)
Locus: AM943878.1. Evidence linking the locus to the compound: Heterologous expression
Annotation: completeness complete, quality questionable.

Compounds
microviridin J: C80H105N19O22, 1683.7682 Da; SMILES CCC(C)C(NC(C)=O)C(=O)N[C@@H](CO)C(=O)N[C@@H]1[C@@H](C)OC(=O)CC2NC(=O)[C@@H]3COC(=O)CC[C@@H](NC(=O)[C@H](CC4=CNC5=C4C=CC=C5)NC2=O)C(=O)N[C@@H](CCC(=O)NCCCC[C@H](NC(=O)C(CCCNC(N)=N)NC1=O)C(=O)N[C@@H](CC1=CC=C(O)C=C1)C(=O)N1CCC[C@H]1C(=O)N3)C(=O)N[C@@H](CC1=CC2=C(N1)C=CC=C2)C(O)=O; bioactivity: inhibitor

Genes, in cluster order
mdnA (CAQ16121.1; 49 aa, + strand): microviridin precursor. predicted role: biosynthetic; domains mvnA, mvd
mdnB (CAQ16122.1; 326 aa, + strand): ATP grasp ligase
mdnC (CAQ16123.1; 324 aa, + strand): ATP grasp ligase

References: PMID 18683268, PMID 12956505